Kctd16 (MGI:MGI:1914659)
GO-CAM causal activity model. Organism: Mus musculus.

Annotated activities:
- Kctd16 has no recorded molecular function [GO_REF:0000015]
- Kctd16 acts causally upstream of or within regulation of G protein-coupled receptor signaling pathway (occurs in hippocampus; occurs in CNS neuron (sensu Vertebrata)) [PMID 20400944]
Other statements:
- Kctd16 (located in postsynaptic membrane (part of CNS neuron (sensu Vertebrata); part of hippocampus CA1)) [PMID 20400944]
- Kctd16 (located in presynaptic membrane (part of CNS neuron (sensu Vertebrata); part of hippocampus CA1)) [PMID 20400944]
- Kctd16 (part of signaling receptor complex) [PMID 20400944]